1,6-anhydro-N-acetylmuramate degradation in Acaryochloris marina (strain MBIC 11017)

Class: Amino-sugar metabolism

Member: Anhydro-N-acetylmuramic acid kinase, gene anmK (AM1_2840), UniProt B0CAA5, EC 2.7.1.170
  1,6-anhydro-N-acetyl-beta-muramate + ATP + H2O = N-acetyl-D-muramate 6-phosphate + ADP + H(+) [RHEA:24952]
  Function: Catalyzes the specific phosphorylation of 1,6-anhydro-N-acetylmuramic acid (anhMurNAc) with the simultaneous cleavage of the 1,6-anhydro ring, generating MurNAc-6-P. Is required for the utilization of anhMurNAc either imported from the medium or derived from its own cell wall murein, and thus plays a role in cell wall recycling.
  Evidence for the pathway: by sequence model
